MNXR104573: Sialytransferase 7 ((alpha-N-acetylneuraminyl 2,3-betagalactosyl-1,3)-N-acetyl galactosaminide alpha-2,6-sialytransferase) F

Reaction: CMP (MNXM1103302) + GT1aalpha (homo sapiens) (MNXM8694) = CMP-N-acetyl-beta-neuraminate (MNXM1103953) + GD1a (homo sapiens) (MNXM8637)
Not balanced or not checked.

The same reaction in each source database:
- BiGG ST6GALNAC61 (Sialytransferase 7 ((alpha-N-acetylneuraminyl 2,3-betagalactosyl-1,3)-N-acetyl galactosaminide alpha-2,6-sialytransferase) F): H+ + CMP C9H12N3O8P + GT1aalpha (homo sapiens) = CMP-N-acetylneuraminate + GD1a (homo sapiens)
